3-mercaptopicolinic acid
Rattus norvegicus, Comparative Toxicogenomics Database, MeSH C008363

3-mercaptopicolinic acid results in decreased activity of protein:
- Pck1 (PMID 8665939)
